Pathway figure: Mechanisms of NFKB-mediated diseases
Paper: Molecular Mechanisms in Genetically Defined Autoinflammatory Diseases: Disorders of Amplified Danger Signaling. Adriana Almeida de Jesus, et al. Annu Rev Immunol. ;33:823-874. PMC4563985, F4
Automatic matches of the figure's words to Homo sapiens gene names (unchecked): NOD2, XIAP, CARD14, BCL10, RIPK2, MALT1, MAVS, TAB2, TAB3, IRF3

Caption: Potential mechanisms of NF-κB-mediated diseases. (a) Pediatric granulomatous arthritis/Blau syndrome. Upon activation or when mutated, NOD2 oligomerizes and recruits the kinase RIPK2. IAP proteins then mediate the ubiquitylation of RIPK2, enabling it to initiate a signal pathway that results in transcriptional activation, most notably through the canonical NF-κB pathway. Oligomerized NOD2 can also associate with the mitochondrial adaptor protein MAVS to activate IFN production. (b) CARD14-mediated psoriasis (CAMPS). Expression of adaptor protein CARD14 is largely restricted to keratinocytes. Although it is unclear what signals drive CARD14 activation, activation of PKC results in CARD14 phosphorylation and activation. Upon activation or when mutated, as in patients with CAMPS, it associates with the BCL10/MALT1 complex, resulting in excessive NF-κB activation. NF-κB-associated gene transcription then drives neutrophil and lymphocyte chemotaxis and psoriasis-like skin inflammation. In general, the inflammatory mediators induced by excessive NF-κB activation vary by disease and cell type. Number in black circled indicates ❶ disease caused by increased sensor/adaptor function. (Other abbreviations: IAP, inhibitor of apoptosis; MAVS, mitochondrial antiviral-signaling protein; PKC, protein kinase C; XIAP, X-linked IAP.)
